EC 2.7.9.4, alpha-glucan, water dikinase (SABIO-RK enzyme)
Other names: ATP:alpha-glucan, water phosphotransferase; starch-related R1 protein, GWD
Class: Transferases > Transferring phosphorous-containing groups > Phosphotransferases with paired acceptors

Reactions measured:
- ATP + H2O + Amylopectin <-> Phosphate + AMP + Phospho-amylopectin